CASC8 (Homo sapiens): relations recorded in Comparative Toxicogenomics Database

CASC8 is affected by 4,4'-sulfonyldiphenol [PMID 31601247]; aflatoxin B1 [PMID 27153756, 30157460]; benzo[a]pyrene [PMID 27901495, 30157460].